Text mining of the figure suggests these Homo sapiens genes: CXCR3, CXCL9, CXCL10, CXCL11, APC

Caption: Proposed roles for CXCR3 and its ligands in melanoma. CXCR3 plays at least two key roles in melanoma. The presence of CXCR3 on melanoma cells can lead to metastasis from the primary site through endothelial cell and tumor cell production of CXCL9/10. Meanwhile, the release of DNA from melanoma cells results in uptake by APCs and the activation of the STING pathway resulting in the production of type 1 IFN. Type 1 interferon released from APCs including plasmacytoid dendritic cells (pDCs) then upregulates CXCL10 which can recruit CXCR3+ T cells and NK cells from the blood. Once at the tumor site, T cells and NK cells can produce IFN-γ which acts on keratinocytes, APCs and other skin cells to induce production of CXCL9/10/11 or interact with the tumour to induce cell death. This leads to further recruitment of the adaptive immune cells and anti-tumor immunity.
Paper: The Role of CXCR3 and Its Chemokine Ligands in Skin Disease and Cancer. Paula T. Kuo, et al. Front Med (Lausanne). 2018;5:271. PMC6167486, Figure 1
Pathway figure: Proposed roles for CXCR3 and its ligands in melanoma
